HIV integrase inhibitor
KEGG drug group DG03135

## Class
  Antiviral
  DG03107  Anti-HIV agent

## Members
  Raltegravir
  D06676  Raltegravir (INN)
  D07133  Raltegravir potassium (JAN/USAN)  <JP/US>
  D06677  Elvitegravir (JAN/USAN)
  Dolutegravir
  D10066  Dolutegravir (USAN)
  D10113  Dolutegravir sodium (JAN/USAN)  <JP/US>
  Cabotegravir
  D10548  Cabotegravir (JAN/USAN/INN)  <JP/US>
  D10549  Cabotegravir sodium (JAN/USAN)  <JP/US>
  Bictegravir
  D10909  Bictegravir (USAN/INN)
  D10910  Bictegravir sodium (JAN/USAN)

## Comment
  ATC code: J05AJ
